Text mining of the figure suggests these Homo sapiens genes: RELB, PRKAG3, NOS3, NFKB2, PRKAB2, PRKAA1, PRKAG1, REL, TNF, PRKAG2, ADIPOQ, PRKAB1, RELA, PRKAA2, NFKB1

Caption: Schematic representation of the role of adiponectin in blood pressure lowering. The anti-hypertensive effect of adiponectin involves a number of metabolic pathways that include the AMPK pathway, anti-inflammation, anti-proliferation and anti-sympathoactivation pathways. FFA, free fatty acid.
Paper: Physiological significance of heme oxygenase in hypertension. Jian Cao, et al. Int J Biochem Cell Biol. ;41(5):1025-1033. PMC2745554, Fig. 3
Pathway figure: The role of adiponectin in blood pressure lowering
